RNF25
Type: protein
Organism: Homo sapiens
Identifier: Q96BH1
Protein name: E3 ubiquitin-protein ligase RNF25

Curated causal relations that act on it:
1. Ub:E2 (complex: E2 conjugating enzyme, Ubiquitin) up-regulates the activity of RNF25 by ubiquitination.
  Evidence (PMID 34199813; Homo sapiens): The ubiquitination process is mediated sequentially by three classes of enzymes consisting of a Ub-activating enzyme E1, a Ub-conjugating enzyme E2, and a Ub ligase E3. Ub is first activated by E1 in an adenosine 5′-triphosphate (ATP)-dependent manner t